Organism: Homo sapiens

Regulation collected from pathway and interaction resources:
- FOXP3 (Forkhead box protein P3) regulates transcription of [this gene product] [HTRIdb; PMID 20554955]

Intercellular roles and location: intracellular

Target: ABHD10
Identifier: Q9NUJ1
Protein name: Palmitoyl-protein thioesterase ABHD10, mitochondrial